MNXR178301: RXN-9119.c

Reaction: 1,4,5-trihydroxy-6,7,8-trimethoxy-2-methylanthraquinone = 1,4-dihydroxy-6,7,8-trimethoxy-2-methylanthraquinone
Not balanced or not checked.

The same reaction in each source database:
- ModelSEED rxn28437 (RXN-9119.c): 1,4-dihydroxy-6,7,8-trimethoxy-2-methylanthraquinone = 1,4,5-trihydroxy-6,7,8-trimethoxy-2-methylanthraquinone
